taurochenodeoxycholate(in) + ATP + H2O = taurochenodeoxycholate(out) + ADP + phosphate + H(+)
Rhea reaction RHEA:50064

Left side:
- taurochenodeoxycholate (inside): CHEBI:9407; formula C26H44NO6S, charge -1; SMILES C[C@H](CCC(=O)NCCS(=O)(=O)[O-])[C@H]1CC[C@H]2[C@@H]3[C@H](O)C[C@@H]4C[C@H](O)CC[C@]4(C)[C@H]3CC[C@]12C
- ATP [ATP(4−)]: CHEBI:30616; formula C10H12N5O13P3, charge -4; SMILES Nc1ncnc2c1ncn2[C@@H]1O[C@H](COP(=O)([O-])OP(=O)([O-])OP(=O)([O-])[O-])[C@@H](O)[C@H]1O
- H2O [water]: CHEBI:15377; formula H2O, charge 0; SMILES O
Right side:
- taurochenodeoxycholate (outside): CHEBI:9407; formula C26H44NO6S, charge -1; SMILES C[C@H](CCC(=O)NCCS(=O)(=O)[O-])[C@H]1CC[C@H]2[C@@H]3[C@H](O)C[C@@H]4C[C@H](O)CC[C@]4(C)[C@H]3CC[C@]12C
- ADP [ADP(3−)]: CHEBI:456216; formula C10H12N5O10P2, charge -3; SMILES Nc1ncnc2c1ncn2[C@@H]1O[C@H](COP(=O)([O-])OP(=O)([O-])[O-])[C@@H](O)[C@H]1O
- phosphate [hydrogenphosphate]: CHEBI:43474; formula HO4P, charge -2; SMILES O=P([O-])([O-])O
- H(+) [hydron]: CHEBI:15378; formula H, charge 1; SMILES [H+]
Reaction SMILES (left to right): [H][C@@]12C[C@H](O)CC[C@]1(C)[C@@]1([H])CC[C@@]3(C)[C@@]([H])(CC[C@]3([H])[C@H](C)CCC(=O)NCCS(=O)(=O)[O-])[C@]1([H])[C@H](O)C2.NC1=NC=NC2=C1N=CN2[C@@H]1O[C@H](COP(=O)([O-])OP(=O)([O-])OP(=O)([O-])[O-])[C@@H](O)[C@H]1O.[H]O[H]>>[H][C@@]12C[C@H](O)CC[C@]1(C)[C@@]1([H])CC[C@@]3(C)[C@@]([H])(CC[C@]3([H])[C@H](C)CCC(=O)NCCS(=O)(=O)[O-])[C@]1([H])[C@H](O)C2.NC1=NC=NC2=C1N=CN2[C@@H]1O[C@H](COP(=O)([O-])OP(=O)([O-])[O-])[C@@H](O)[C@H]1O.O=P([O-])([O-])O.[H+]
Status: approved, transport across a membrane, chemically balanced.
Cross-references: Reactome R-HSA-193362.3; Reactome R-HSA-194153.3

Enzymes curated in Swiss-Prot (5 proteins, 5 organisms):
- Homo sapiens (Human): ABCB11, Bile salt export pump (O95342; physiological direction left-to-right; experimental; PMID:16332456)
- Rattus norvegicus (Rat): Abcb11, Bile salt export pump (O70127; physiological direction left-to-right; experimental; PMID:16332456, PMID:9545351)
- Canis lupus familiaris (Dog) (Canis familiaris): Abcb11e, Bile salt export pump (B8K1W2; physiological direction left-to-right; by similarity)
- Mus musculus (Mouse): Abcb11, Bile salt export pump (Q9QY30; physiological direction left-to-right; by similarity)
- Oryctolagus cuniculus (Rabbit): ABCB11, Bile salt export pump (Q9N0V3; physiological direction left-to-right; by similarity)

Literature: PMID:16332456
